One subsystem of OptFlux repository model iIN800, a genome-scale metabolic model of Saccharomyces cerevisiae S288C: 18 reactions and 9 genes.

1. GTP cyclohydrolase 1, EC 3.5.4.16
   GTP_C10H16N5O14P3 -> formate_CH2O2 + 7,8-dihydroneopterin 3'-triphosphate_C9H16N5O13P3  (cytosol)
   Genes: FOL2

2. Dihydroneopterin triphosphate pyrophosphorylase, EC 3.6.1.-
   7,8-dihydroneopterin 3'-triphosphate_C9H16N5O13P3 -> 7,8-dihydroneopterin 3'-phosphate_C9H14N5O7P + diphosphate_H4O7P2  (cytosol)

3. ATPase GET3, EC 3.6.3.16
   7,8-dihydroneopterin 3'-phosphate_C9H14N5O7P -> phosphate_H3O4P + 7,8-dihydroneopterin_C9H13N5O4  (cytosol)
   Genes: GET3

4. Dihydroneopterin aldolase, EC 4.1.2.25
   7,8-dihydroneopterin_C9H13N5O4 -> glycolaldehyde_C2H4O2 + 2-amino-6-(hydroxymethyl)-7,8-dihydropteridin-4-ol_C7H9N5O2  (cytosol)
   Genes: FOL1

5. Dihydropteroate synthase, EC 2.5.1.15
   4-aminobenzoate_C7H7NO2 + 2-amino-6-(hydroxymethyl)-7,8-dihydropteridin-4-ol_C7H9N5O2 -> dihydropteroate_C14H14N6O3  (cytosol)
   Genes: FOL1

6. Dihydrofolate synthase, EC 6.3.2.12
   ATP_C10H16N5O13P3 + L-glutamate_C5H9NO4 + dihydropteroate_C14H14N6O3 -> dihydrofolate_C19H21N7O6 + ADP_C10H15N5O10P2 + phosphate_H3O4P  (cytosol)

7. Probable folylpolyglutamate synthase, EC 6.3.2.17
   ATP_C10H16N5O13P3 + L-glutamate_C5H9NO4 + tetrahydrofolate_C19H23N7O6 <-> ADP_C10H15N5O10P2 + phosphate_H3O4P + tetrahydrofolyl-(Glu)n_C24H30N8O9  (cytosol)
   Genes: RMA1

8. Folylpolyglutamate synthase, EC 6.3.2.17
   ATP_C10H16N5O13P3 + L-glutamate_C5H9NO4 + tetrahydrofolate_C19H23N7O6 <-> ADP_C10H15N5O10P2 + phosphate_H3O4P + tetrahydrofolyl-(Glu)n_C24H30N8O9  (cytosol)
   Genes: FOL3

9. Folylpolyglutamate synthase, EC 6.3.2.17
   ATP_C10H16N5O13P3 + L-glutamate_C5H9NO4 + tetrahydrofolate_C19H23N7O6 <-> ADP_C10H15N5O10P2 + phosphate_H3O4P + tetrahydrofolyl-(Glu)n_C24H30N8O9  (cytosol)
   Genes: MET7

10. Dihydrofolate reductase, EC 1.5.1.3
   dihydrofolate_C19H21N7O6 + NADPH_C21H30N7O17P3 -> tetrahydrofolate_C19H23N7O6 + NADP(+)_C21H28N7O17P3  (cytosol)
   Genes: DFR1

11. 2-amino-4-hydroxy-6-hydroxymethyldihydropteridine pyrophosphokinase, EC 2.7.6.3
   2-amino-6-(hydroxymethyl)-7,8-dihydropteridin-4-ol_C7H9N5O2 + ATP_C10H16N5O13P3 -> AMP_C10H14N5O7P + (2-amino-4-hydroxy-7,8-dihydropteridin-6-yl)methyl trihydrogen diphosphate_C7H11N5O8P2  (cytosol)
   Genes: FOL1

12. Dihydropteroate synthase, EC 2.5.1.15
   4-aminobenzoate_C7H7NO2 + (2-amino-4-hydroxy-7,8-dihydropteridin-6-yl)methyl trihydrogen diphosphate_C7H11N5O8P2 -> diphosphate_H4O7P2 + dihydropteroate_C14H14N6O3  (cytosol)
   Genes: FOL1

13. Alkaline phosphatase, EC 3.1.3.1
   7,8-dihydroneopterin 3'-triphosphate_C9H16N5O13P3 -> 3 phosphate_H3O4P + 7,8-dihydroneopterin_C9H13N5O4  (cytosol)
   Genes: PHO8

14. 5-formyltetrahydrofolate cyclo-ligase, EC 6.3.3.2
   ATP_C10H16N5O13P3 + 10-formyltetrahydrofolate_C20H23N7O7 -> 5-methyltetrahydrofolate_C20H25N7O6 + ADP_C10H15N5O10P2 + phosphate_H3O4P  (mitochondria)

15. 5-formyltetrahydrofolate cyclo-ligase, EC 6.3.3.2
   10-formyltetrahydrofolate_C20H23N7O7 + ATP_C10H16N5O13P3 -> 5-methyltetrahydrofolate_C20H25N7O6 + ADP_C10H15N5O10P2 + phosphate_H3O4P  (cytosol)

16. Aminodeoxychorismate synthase, EC 2.6.1.85
   chorismate_C10H10O6 + L-glutamine_C5H10N2O3 -> 4-amino-4-deoxychorismate_C10H11NO5 + L-glutamate_C5H9NO4  (cytosol)
   Genes: ABZ1

17. Aminodeoxychorismate lyase, EC 4.-.-.-
   4-amino-4-deoxychorismate_C10H11NO5 -> 4-aminobenzoate_C7H7NO2 + pyruvate_C3H4O3  (cytosol)

18. Dihydrofolate reductase, EC 1.5.1.3
   dihydrofolate_C19H21N7O6 + NADPH_C21H30N7O17P3 -> NADP(+)_C21H28N7O17P3 + tetrahydrofolate_C19H23N7O6  (mitochondria)
   Genes: DFR1

Subsystem: Folate metabolism